# Phosphoserine aminotransferase (gene SERC, UniProt A6L5A6, HMDBP12847); also called Phosphohydroxythreonine aminotransferase, PSAT

Organism: Phocaeicola vulgatus ATCC 8482
EC: 2.6.1.52
Specific function: Catalyzes the reversible conversion of 3-phosphohydroxypyruvate to phosphoserine and of 3-hydroxy-2-oxo-4-phosphonooxybutanoate to phosphohydroxythreonine.
Domains: Aminotran_5 (PF00266)

## Reactions
reaction R04173 (experimental data)
O-Phospho-4-hydroxy-L-threonine + Oxoglutaric acid = 2-Oxo-3-hydroxy-4-phosphobutanoic acid + Glutamic acid (experimental data; R05085)

## Associated metabolites
D-Erythrose

## Pathways
Biosynthesis of amino acids (map01230); Biosynthesis of cofactors (map01240); Biosynthesis of secondary metabolites (map01110); Carbon metabolism (map01200); Cysteine and methionine metabolism (map00270); Glycine, serine and threonine metabolism (map00260); L-serine biosynthesis; Methane metabolism (map00680); Microbial metabolism in diverse environments (map01120); pyridoxine 5'-phosphate biosynthesis; Vitamin B6 metabolism (map00750)

## Gene Ontology
Biological process: L-serine biosynthetic process; pyridoxine biosynthetic process
Cellular component: cytoplasm
Molecular function: pyridoxal phosphate binding; O-phospho-L-serine:2-oxoglutarate aminotransferase activity

## References
PMID 17579514